Candidate Homo sapiens genes, from OCR of the figure and alias matching: DDX24, DHX29, DDX60, DHX15, RNF39, TRAF6, DDX5, DDX39B, MAVS, TRAF3, DHX9, DDX23, DHX33, DDX46, IRF3, DDX6, DDX60L, SNRNP200, DDX56

Caption: DExD/H-box helicases regulate the RLR signaling pathway. MDA5 and RIG-I recognize distinct RNA structures and signal through the adaptor protein MAVS to trigger IRF3 and NF-κΒ activation. The green/T-shaped arrow indicates the interaction between DExD/H-box helicases and adaptors and promotes/inhibits signaling. RIG-I, retinoic acid-inducible gene I; MDA-5, melanoma differentiation-associated protein 5; LGP2, laboratory of genetics and physiology 2; MAVS, mitochondrial antiviral signaling; TBK1, TANK-binding kinase 1; P, phosphate; Ub, ubiquitin; ISRE, IFN-stimulated response element
Paper: DExD/H-box helicases: multifunctional regulators in antiviral innate immunity. Chenhe Su, et al. Cell Mol Life Sci. 2022;79(1):2. PMC8671602, F2
Pathway figure: DExD/H-box helicases: multifunctional regulators in antiviral innate immunity
